Left side:
- a medium-chain 3-oxoacyl-[ACP]: GENERIC:14764; reactive part O-(S-3-oxo-(medium-chain acyl)pantetheine-4'-phosphoryl)-L-serine residue (CHEBI:141052)
- dihydroxyacetone phosphate [glycerone phosphate(2−)]: CHEBI:57642; formula C3H5O6P, charge -2; SMILES O=C(CO)COP(=O)([O-])[O-]
Right side:
- a 2-oxo-3-(phosphooxy)propyl medium-chain 3-oxoalkanoate [2-oxo-3-(phosphooxy)propyl medium-chain 3-oxoalkanoate]: CHEBI:141053; formula C6H6O8PR, charge -2; SMILES *C(=O)CC(=O)OCC(=O)COP(=O)([O-])[O-]
- holo-[ACP]: GENERIC:9685; reactive part O-(pantetheine-4'-phosphoryl)-L-serine residue (CHEBI:64479)
Reaction SMILES (left to right): *N[C@@H](COP(=O)([O-])OCC(C)(C)[C@@H](O)C(=O)NCCC(=O)NCCSC(=O)CC(*)=O)C(*)=O.O=C(CO)COP(=O)([O-])[O-]>>*C(=O)CC(=O)OCC(=O)COP(=O)([O-])[O-].*N[C@@H](COP(=O)([O-])OCC(C)(C)[C@@H](O)C(=O)NCCC(=O)NCCS)C(*)=O
Status: approved, chemically balanced.

Enzymes curated in Swiss-Prot (2 proteins, 2 organisms):
- Streptomyces griseus subsp. griseus (strain JCM 4626 / CBS 651.72 / NBRC 13350 / KCC S-0626 / ISP 5235): afsA, 2-oxo-3-(phosphooxy)propyl 3-oxoalkanoate synthase (B1VN93; physiological direction left-to-right; experimental; PMID:17277085)
- Streptomyces griseus: afsA, 2-oxo-3-(phosphooxy)propyl 3-oxoalkanoate synthase (P18394; physiological direction left-to-right; by similarity)

Literature: PMID:17277085, PMID:19778967, PMID:33146163, PMID:2492509, PMID:17464053

These participants make up RHEA:56860: a medium-chain 3-oxoacyl-[ACP] + dihydroxyacetone phosphate = a 2-oxo-3-(phosphooxy)propyl medium-chain 3-oxoalkanoate + holo-[ACP]
Cross-references: MetaCyc RXN-18648; KEGG R12289
Comment: RHEA:56860 part of RHEA:84095
General form of 1 reaction(s):
- 8-methyl-3-oxononanoyl-[ACP] + dihydroxyacetone phosphate = 2-oxo-3-(phosphooxy)propyl 8-methyl-3-oxononanoate + holo-[ACP] (RHEA:84107)
